AK4: innate immunity interactions
Curated in InnateDB. Organism: Homo sapiens.

APP physically associates with AK4 (physical association). protein array, PMID 21832049